MAP4 (microtubule-associated protein 4)
Signalling relations curated in SPIKE. Organism: Homo sapiens.

- Upstream: ATM regulates (effect not stated) MAP4 by phosphorylation. Homolog of Mice gene Mtap4 ID 17758 [Matsuoka 2007, PMID 17525332]
- Upstream: MARK1 inhibits (-) MAP4 by phosphorylation [Illenberger 1996, PMID 8631898] [Ebneth 1999, PMID 10542369]
- Downstream: MAP4 activates (+) MT assembly by physical interaction [Maccioni 1995, PMID 7480164]
- Interacts with: ENO2 (IP) [PMID 16169070]; TUBB2A (IP) [PMID 16189514]; Microtubules [PMID 7480164]; NCK1 [PMID 17474147]; MARK4 (IP) [PMID 16189514]; PIK3R1 [PMID 17474147]; PLCG1 [PMID 17474147]